Curated chemical-gene interactions, Comparative Toxicogenomics Database
Organism: Homo sapiens

The compound results in decreased expression of protein:
- LDHA, MDM2, PKM, SLC2A1 (PMID 38431053)

The compound results in decreased activity of protein:
- CYP1A2, CYP2C19, CYP2C9 (PMID 29753067)

The compound results in decreased expression of mRNA:
- LDHA, PKM, SLC2A1 (PMID 38431053)

The compound results in increased activity of protein:
- ESR1, ESR2 (PMID 22613215)

The compound results in increased expression of mRNA:
- PGR (PMID 16323292)
- PPARG (PMID 34153405)

The compound affects the activity of protein:
- CYP3A4 (PMID 29753067)

The compound results in increased phosphorylation of protein:
- MAPK14 (PMID 38431053)

The compound results in increased expression of protein:
- PPARG (PMID 34153405)

Interactions in context:
- 2-chloro-5-nitrobenzanilide inhibits the reaction [the compound inhibits the reaction [TGFB1 protein results in increased expression of ACTA2 mRNA]] (PMID 34153405)
- 2-chloro-5-nitrobenzanilide inhibits the reaction [the compound inhibits the reaction [TGFB1 protein results in increased expression of ACTA2 protein]] (PMID 34153405)
- the compound inhibits the reaction [TGFB1 protein results in increased expression of ACTA2 mRNA] (PMID 34153405)
- the compound inhibits the reaction [TGFB1 protein results in increased expression of ACTA2 protein] (PMID 34153405)
- the compound inhibits the reaction [TGFB1 protein results in increased expression of COL1A1 mRNA] (PMID 34153405)
- CYP3A4 protein results in increased metabolism of the compound (PMID 30938510)
- CYP3A5 protein results in increased metabolism of the compound (PMID 30938510)
- [Fulvestrant binds to and results in decreased activity of ESR1 protein] inhibits the reaction [the compound results in increased activity of ESR1 protein] (PMID 22613215)
- [4-(2-phenyl-5,7-bis(trifluoromethyl)pyrazolo(1,5-a)pyrimidin-3-yl)phenol results in decreased activity of ESR2 protein] inhibits the reaction [the compound results in increased activity of ESR2 protein] (PMID 22613215)
- Acetylcysteine inhibits the reaction [the compound results in decreased expression of LDHA protein] (PMID 38431053)
- pifithrin inhibits the reaction [the compound results in decreased expression of LDHA mRNA] (PMID 38431053)
- pifithrin inhibits the reaction [the compound results in decreased expression of LDHA protein] (PMID 38431053)
- Acetylcysteine inhibits the reaction [the compound results in increased phosphorylation of MAPK14 protein] (PMID 38431053)
- SB 203580 inhibits the reaction [the compound results in increased phosphorylation of MAPK14 protein] (PMID 38431053)
- Fulvestrant inhibits the reaction [the compound results in increased expression of PGR mRNA] (PMID 16323292)
- Acetylcysteine inhibits the reaction [the compound results in decreased expression of PKM protein] (PMID 38431053)
- pifithrin inhibits the reaction [the compound results in decreased expression of PKM mRNA] (PMID 38431053)
- pifithrin inhibits the reaction [the compound results in decreased expression of PKM protein] (PMID 38431053)
- the compound inhibits the reaction [TGFB1 protein results in decreased expression of PPARG mRNA] (PMID 34153405)
- Acetylcysteine inhibits the reaction [the compound results in decreased expression of SLC2A1 protein] (PMID 38431053)
- pifithrin inhibits the reaction [the compound results in decreased expression of SLC2A1 mRNA] (PMID 38431053)
- pifithrin inhibits the reaction [the compound results in decreased expression of SLC2A1 protein] (PMID 38431053)
- Acetylcysteine inhibits the reaction [the compound results in increased phosphorylation of TP53 protein] (PMID 38431053)
- the compound results in decreased degradation of and results in increased expression of and results in increased phosphorylation of TP53 protein (PMID 38431053)
- SB 203580 inhibits the reaction [the compound results in increased phosphorylation of TP53 protein] (PMID 38431053)

Effects on cell and tissue processes:
- the compound affects glucose metabolic process, in Hep G2 Cells (PMID 38431053)
- the compound results in decreased lactate dehydrogenase activity, in Hep G2 Cells (PMID 38431053)
- the compound affects lactate metabolic process, in Hep G2 Cells (PMID 38431053)
- the compound results in increased negative regulation of cell population proliferation, in Hep G2 Cells (PMID 38431053)
- Acetylcysteine inhibits the reaction [the compound results in increased reactive oxygen species biosynthetic process], in Hep G2 Cells (PMID 38431053)
- the compound results in increased reactive oxygen species biosynthetic process, in Hep G2 Cells (PMID 38431053)

Compound: icaritin (MeSH C499403)
